Pathway: L-proline degradation into L-glutamate
Organism: Rhizobium meliloti (Ensifer meliloti) (Sinorhizobium meliloti)

Class: Amino-acid degradation

Sub-pathway: L-glutamate from L-proline
Step 1 of 2: Bifunctional protein PutA, gene putA, UniProt P95629, EC 1.5.5.2, 1.2.1.88
  L-proline + a quinone = (S)-1-pyrroline-5-carboxylate + a quinol + H(+) [RHEA:23784]
  L-glutamate 5-semialdehyde + NAD(+) + H2O = L-glutamate + NADH + 2 H(+) [RHEA:30235]
  Cofactors: FAD
  Function: Oxidizes proline to glutamate for use as a carbon and nitrogen source.
  Evidence for the pathway: by similarity
Step 2 of 2: Bifunctional protein PutA, gene putA, UniProt P95629, EC 1.5.5.2, 1.2.1.88
  L-proline + a quinone = (S)-1-pyrroline-5-carboxylate + a quinol + H(+) [RHEA:23784]
  L-glutamate 5-semialdehyde + NAD(+) + H2O = L-glutamate + NADH + 2 H(+) [RHEA:30235]
  Cofactors: FAD
  Function: Oxidizes proline to glutamate for use as a carbon and nitrogen source.
  Evidence for the pathway: by similarity
